Thiamine biosynthesis (SMP0729230)

Organism: Arabidopsis thaliana
Category: Metabolite Pathway / Metabolic

Description
Thiamine biosynthesis in Arabidopsis thaliana assembles the cofactor via convergent thiazole and pyrimidine branches primarily in plastids, producing thiamine monophosphate (TMP) that is transported to cytosol and mitochondria for final activation. The thiazole moiety derives from glycine through THI1, which uses NAD⁺ and its active-site cysteine in a suicide reaction to generate ADP-5-ethyl-4-methylthiazole-2-carboxylate, processed to 4-methyl-5-(2-phosphooxyethyl)thiazole (HET-P); concurrently, the pyrimidine branch taps purine metabolism where THIC rearranges 5-aminoimidazole ribonucleotide (AIR) with SAM to 4-amino-5-hydroxymethyl-2-methylpyrimidine phosphate (HMP-P), followed by kinase activation to HMP-PP. TMP synthase (TH1) catalyzes the key condensation of HET-P and HMP-PP to TMP plus pyrophosphate, requiring no further thiazole modification, with TMP then hydrolyzed by phosphatase isoforms (e.g., TH2/TMPPase) to free thiamine; this pathway is validated by pale/viable phenotypes of Arabidopsis thi1, thic, and th1 mutants rescued by thiamine supplementation, reflecting tight plastid-mitochondria coordination.

Proteins
Thiamine thiazole synthase, chloroplastic (THI1, Q38814)

Compounds and other labels in the diagram
4-Amino-5-hydroxymethyl-2-methylpyrimidine; 4Fe-4S; 5'-Deoxyadenosine; 5-Aminoimidazole ribonucleotide; diphosphate; Diphosphoric acid; Formic acid; Glycine; L-Methionine; NAD; Niacinamide; Phosphate; S-Adenosylmethionine; Thiamine; Thiamine monophosphate

References
PMID 22214485, PMID 35791282, PMID 18332905